Reaction: ATP + D-Fructose 6-phosphate <-> ADP + D-Fructose 2,6-bisphosphate (SABIO-RK) (part 1 of 2)

Escherichia coli: 6-phosphofructo-2-kinase (EC 2.7.1.105). Source: Kinetic mechanism of phosphofructokinase-2 from Escherichia coli. A mutant enzyme with a different mechanism (PMID 6233271).
  D-Fructose 6-phosphate + ATP => D-Fructose 2,6-bisphosphate + ADP; rate law Sequential ordered Bi Bi; pH 8.2, 30 °C; Km(D-Fructose 6-phosphate) 3.2e-05 M, Kd(D-Fructose 6-phosphate) 9e-05 M, Km(ATP) 2e-05 M
  D-Fructose 6-phosphate + ATP => ADP + D-Fructose 2,6-bisphosphate; rate law Competitive inhibition; pH 8.2, 30 °C; Ki(D-Fructose 2,6-bisphosphate) 0.00024 M, concentration(D-Fructose 2,6-bisphosphate) 0 to 0.0008 M, concentration(D-Fructose 6-phosphate) 2e-05 to 0.0001 M, concentration(ATP) 0.0001 M
  ATP + D-Fructose 6-phosphate => ADP + D-Fructose 2,6-bisphosphate
  ATP + D-Fructose 6-phosphate => D-Fructose 2,6-bisphosphate + ADP
  ATP + D-Fructose 6-phosphate => D-Fructose 2,6-bisphosphate + ADP; rate law Noncompetitive inhibition; pH 8.2, 30 °C; concentration(D-Fructose 2,6-bisphosphate) 0 to 0.0006 M, Ki(D-Fructose 2,6-bisphosphate) 0.0012 M, Ki(D-Fructose 2,6-bisphosphate) 0.00027 M, concentration(D-Fructose 6-phosphate) 0.0001 M, concentration(ATP) 3e-05 to 0.0002 M
  D-Fructose 6-phosphate + ATP => ADP + D-Fructose 2,6-bisphosphate; rate law Noncompetitive inhibition; pH 8.2, 30 °C; Ki(ADP) 0.001 M, Ki(ADP) 0.0028 M, concentration(ATP) 3e-05 to 0.0002 M, concentration(ADP) 0 to 0.0019 M, concentration(D-Fructose 6-phosphate) 5e-05 M
  D-Fructose 6-phosphate + ATP => ADP + D-Fructose 2,6-bisphosphate; rate law Noncompetitive inhibition; pH 8.2, 30 °C; concentration(D-Fructose 6-phosphate) 2e-05 to 0.0001 M, Ki(ADP) 0.0032 M, Ki(ADP) 0.0036 M, concentration(ATP) 0.0001 M, concentration(ADP) 0 to 0.002 M
  D-Fructose 6-phosphate + ATP => D-Fructose 2,6-bisphosphate + ADP
  D-Fructose 6-phosphate + ATP => D-Fructose 2,6-bisphosphate + ADP; inhibited by Ribose 5-phosphate; rate law Competitive inhibition; pH 8.2, 30 °C; concentration(D-Fructose 6-phosphate) 2e-05 to 0.0001 M, concentration(Ribose 5-phosphate) 0 to 0.015 M, concentration(ATP) 0.0001 M, Ki(Ribose 5-phosphate) 0.0053 M
  D-Fructose 6-phosphate + ATP => ADP + D-Fructose 2,6-bisphosphate; inhibited by Ribose 5-phosphate; rate law Noncompetitive inhibition; pH 8.2, 30 °C; concentration(D-Fructose 6-phosphate) 5e-05 M, Ki(Ribose 5-phosphate) 0.011 M, Ki(Ribose 5-phosphate) 0.022 M, concentration(Ribose 5-phosphate) 0 to 0.015 M, concentration(ATP) 1.2e-05 to 0.0001 M
  D-Fructose 6-phosphate + ATP => D-Fructose 2,6-bisphosphate + ADP; inhibited by Sorbitol 6-phosphate
  ATP + D-Fructose 6-phosphate => ADP + D-Fructose 2,6-bisphosphate; inhibited by Sorbitol 6-phosphate
  D-Fructose 6-phosphate + ATP => D-Fructose 2,6-bisphosphate + ADP; inhibited by Adenylyl imidodiphosphate
  ATP + D-Fructose 6-phosphate => ADP + D-Fructose 2,6-bisphosphate; inhibited by Adenylyl imidodiphosphate
  D-Fructose 6-phosphate + ATP => D-Fructose 2,6-bisphosphate + ADP; inhibited by Adenylyl imidodiphosphate; rate law Uncompetitive inhibition; pH 8.2, 30 °C; concentration(Adenylyl imidodiphosphate) 0 to 0.0006 M, concentration(D-Fructose 6-phosphate) 1e-05 to 5e-05 M, Ki(Adenylyl imidodiphosphate) 0.00043 M, concentration(ATP) 5e-05 M
  ATP + D-Fructose 6-phosphate => D-Fructose 2,6-bisphosphate + ADP; inhibited by Adenylyl imidodiphosphate; rate law Competitive inhibition; pH 8.2, 30 °C; Ki(Adenylyl imidodiphosphate) 0.00025 M, concentration(ATP) 1e-05 to 5e-05 M, concentration(D-Fructose 6-phosphate) 0.0001 M, concentration(Adenylyl imidodiphosphate) 0 to 0.0004 M
Gallus gallus: 6-phosphofructo-2-kinase (EC 2.7.1.105).
  D-Fructose 6-phosphate + ATP => ADP + D-Fructose 2,6-bisphosphate; recombinant; pH 7.4; concentration(ATP) 0.01 M, Km(D-Fructose 6-phosphate) 2.2e-05 ± 3e-06 M, concentration(Mg2+) 0.002 M, Vmax 5.617e-06 ± 6.333e-07 katal g^-1
  D-Fructose 6-phosphate + ATP => D-Fructose 2,6-bisphosphate + ADP; recombinant; pH 7.4; concentration(Mg2+) 0.01 M, concentration(D-Fructose 6-phosphate) 0.002 M, Km(ATP) 0.00091 ± 0.0001 M, Km(ATP) 0.00011 ± 4e-05 M
Gallus gallus: 6-phosphofructo-2-kinase (EC 2.7.1.105), Q91348. Source: Involvement of the chicken liver 6-phosphofructo-2-kinase/fructose-2,6-bisphosphatase sequence His444-Arg-Glu-Arg in modulation of the bisphosphatase activity by its kinase domain (PMID 11439102).
  D-Fructose 6-phosphate + ATP => ADP + D-Fructose 2,6-bisphosphate; tissue liver; cofactor Mg2+; recombinant; pH 7.4; concentration(Mg2+) 0.002 M, Km(D-Fructose 6-phosphate) 3.3e-05 ± 8e-06 M, Vmax 3.033e-06 ± 2.833e-07 katal g^-1, concentration(ATP) 0.01 M
  D-Fructose 6-phosphate + ATP => D-Fructose 2,6-bisphosphate + ADP; tissue liver; cofactor Mg2+
  ATP + D-Fructose 6-phosphate => ADP + D-Fructose 2,6-bisphosphate; tissue liver; cofactor Mg2+
  D-Fructose 6-phosphate + ATP => ADP + D-Fructose 2,6-bisphosphate; tissue liver; cofactor Mg2+
  ATP + D-Fructose 6-phosphate => D-Fructose 2,6-bisphosphate + ADP; tissue liver; cofactor Mg2+
  ATP + D-Fructose 6-phosphate => D-Fructose 2,6-bisphosphate + ADP; tissue liver; cofactor Mg2+; recombinant; pH 7.4; Km(ATP) 0.00157 ± 0.00014 M, concentration(Mg2+) 0.01 M, Km(ATP) 0.00017 ± 3e-05 M, concentration(D-Fructose 6-phosphate) 0.002 M
Homo sapiens: 6-phosphofructo-2-kinase (EC 2.7.1.105), PFKFB1 (P16118). Source: Tissue-specific structure/function differentiation of the liver isoform of 6-phosphofructo-2-kinase/fructose-2,6-bisphosphatase (PMID 12379646).
  ATP + D-Fructose 6-phosphate => ADP + D-Fructose 2,6-bisphosphate; tissue liver; recombinant; pH 7.5, 30 °C; concentration(D-Fructose 6-phosphate) 0.001 M, Km(ATP) 0.00031 M, concentration(ATP) 0.005 M, Vmax 9.5e-07 katal g^-1, Km(D-Fructose 6-phosphate) 1.6e-05 M
Homo sapiens: 6-phosphofructo-2-kinase (EC 2.7.1.105), PFKFB3 (Q16875). Source: A Direct Substrate-Substrate Interaction Found in the Kinase Domain of the Bifunctional Enzyme, 6-Phosphofructo-2-kinase/Fructose-2,6-bisphosphatase (PMID 17499765).
  ATP + D-Fructose 6-phosphate => ADP + D-Fructose 2,6-bisphosphate; rate law Sequential ordered; recombinant; pH 8.5, 25 °C; kcat 0.14 ± 0.0034 s^-1, Km(D-Fructose 6-phosphate) 1.02e-05 ± 2.2e-06 M, Km(ATP) 1.69e-05 ± 1.7e-06 M
  ATP + D-Fructose 6-phosphate => D-Fructose 2,6-bisphosphate + ADP
  D-Fructose 6-phosphate + ATP => D-Fructose 2,6-bisphosphate + ADP
  D-Fructose 6-phosphate + ATP => ADP + D-Fructose 2,6-bisphosphate; inhibited by Phosphoenolpyruvate; rate law Uncompetitive inhibition; recombinant; pH 8.5, 25 °C; concentration(ATP) 1e-05 to 0.0001 M, Ki(Phosphoenolpyruvate) 8.95e-05 ± 9.8e-06 M, concentration(Phosphoenolpyruvate) 0 to 2e-05 M
  ATP + D-Fructose 6-phosphate => ADP + D-Fructose 2,6-bisphosphate; inhibited by Phosphoenolpyruvate; rate law Competitive inhibition; recombinant; pH 8.5, 25 °C; Ki(Phosphoenolpyruvate) 8.3e-06 ± 9e-07 M, concentration(Phosphoenolpyruvate) 0 to 2e-05 M, concentration(D-Fructose 6-phosphate) 2e-06 to 0.0001 M
  ATP + D-Fructose 6-phosphate => ADP + D-Fructose 2,6-bisphosphate; rate law Competitive product inhibition; recombinant; pH 8.5, 25 °C; Ki(ADP) 1.77e-05 ± 2.5e-06 M, concentration(ATP) 1e-05 to 0.0002 M, concentration(ADP) 0 to 5e-05 M
  ATP + D-Fructose 6-phosphate => ADP + D-Fructose 2,6-bisphosphate; inhibited by ADP; rate law Noncompetitive product inhibition; recombinant; pH 8.5, 25 °C; concentration(ADP) 0 to 0.0001 M, concentration(D-Fructose 6-phosphate) 5e-06 to 5e-05 M, Ki(ADP) 2.61e-05 ± 8.2e-06 M, Ki(ADP) 0.000127 ± 2.3e-05 M
Rattus norvegicus: 6-phosphofructo-2-kinase (EC 2.7.1.105).
  D-Fructose 6-phosphate + ATP => ADP + D-Fructose 2,6-bisphosphate; pH 7.5, 30 °C; concentration(ATP) 0.005 M, Km(D-Fructose 6-phosphate) 1.6e-05 M, Hill coefficient(D-Fructose 6-phosphate) 1.3, concentration(D-Fructose 6-phosphate) 0 to 0.001 M
  D-Fructose 6-phosphate + ATP => ADP + D-Fructose 2,6-bisphosphate; pH 7.5, 30 °C; concentration(D-Fructose 6-phosphate) 0 to 0.001 M, Km(D-Fructose 6-phosphate) 5e-05 M, concentration(ATP) 0.005 M, Hill coefficient(D-Fructose 6-phosphate) 2.1
Rattus norvegicus: 6-phosphofructo-2-kinase (EC 2.7.1.105). Source: N- and C-termini modulate the effects of pH and phosphorylation on hepatic 6-phosphofructo-2-kinase/fructose-2,6-bisphosphatase (PMID 10749675).
  D-Fructose 6-phosphate + ATP => D-Fructose 2,6-bisphosphate + ADP; tissue liver; recombinant; pH 7, 30 °C; Vmax 2.152e-06 ± 1.15e-07 mol s^-1 g^-1, concentration(ATP) 0.005 M, concentration(D-Fructose 6-phosphate) 1.5e-06 to 0.02 M, Km(D-Fructose 6-phosphate) 3.2e-05 ± 4.9e-06 M
  D-Fructose 6-phosphate + ATP => D-Fructose 2,6-bisphosphate + ADP; tissue liver; recombinant; pH 7, 30 °C; Vmax 7.383e-07 ± 3.667e-08 mol s^-1 g^-1, concentration(D-Fructose 6-phosphate) 1.5e-06 ± 0.02 M, concentration(ATP) 0.005 M, Km(D-Fructose 6-phosphate) 0.000492 ± 9.2e-05 M
  ATP + D-Fructose 6-phosphate => ADP + D-Fructose 2,6-bisphosphate; tissue liver; Vmax 2e-06 ± 1.167e-07 mol s^-1 g^-1, Km(D-Fructose 6-phosphate) 4.8e-05 ± 7.4e-06 M, concentration(ATP) 0.005 M, concentration(D-Fructose 6-phosphate) 1.5e-06 to 0.02 M
  ATP + D-Fructose 6-phosphate => ADP + D-Fructose 2,6-bisphosphate; tissue liver; Vmax 5.2e-07 ± 2e-08 mol s^-1 g^-1, Km(D-Fructose 6-phosphate) 0.000355 ± 5.8e-05 M, concentration(D-Fructose 6-phosphate) 1.5e-06 to 0.02 M, concentration(ATP) 0.005 M
  D-Fructose 6-phosphate + ATP => ADP + D-Fructose 2,6-bisphosphate; tissue liver; Vmax 4.4e-07 ± 1.367e-07 mol s^-1 g^-1, concentration(D-Fructose 6-phosphate) 1.5e-06 to 0.02 M, concentration(ATP) 0.005 M, Km(D-Fructose 6-phosphate) 0.000673 ± 6.4e-05 M
  D-Fructose 6-phosphate + ATP => ADP + D-Fructose 2,6-bisphosphate; tissue liver; concentration(D-Fructose 6-phosphate) 1.5e-06 to 0.02 M, concentration(ATP) 0.005 M, Km(D-Fructose 6-phosphate) 0.000735 ± 9e-05 M, Vmax 4.75e-07 ± 6.833e-08 mol s^-1 g^-1
  D-Fructose 6-phosphate + ATP => ADP + D-Fructose 2,6-bisphosphate; tissue liver; concentration(ATP) 0.005 M, concentration(D-Fructose 6-phosphate) 1.5e-06 to 0.02 M, Km(D-Fructose 6-phosphate) 5.5e-05 ± 4.8e-06 M, Vmax 1.392e-06 ± 3.5e-08 mol s^-1 g^-1
  D-Fructose 6-phosphate + ATP => D-Fructose 2,6-bisphosphate + ADP; tissue liver; concentration(ATP) 0.005 M, concentration(D-Fructose 6-phosphate) 1.5e-06 to 0.02 M, Km(D-Fructose 6-phosphate) 0.00053 ± 2.6e-05 M, Vmax 5.25e-07 ± 8.333e-09 mol s^-1 g^-1
  ATP + D-Fructose 6-phosphate => D-Fructose 2,6-bisphosphate + ADP; tissue liver; concentration(ATP) 0.005 M, Km(D-Fructose 6-phosphate) 0.001205 ± 0.000163 M, Vmax 4.35e-07 ± 1.833e-08 mol s^-1 g^-1, concentration(D-Fructose 6-phosphate) 1.5e-06 to 0.02 M
  D-Fructose 6-phosphate + ATP => ADP + D-Fructose 2,6-bisphosphate; tissue liver; concentration(D-Fructose 6-phosphate) 1.5e-06 to 0.02 M, Km(D-Fructose 6-phosphate) 0.001565 ± 0.000278 M, Vmax 2.95e-07 ± 3e-08 mol s^-1 g^-1, concentration(ATP) 0.005 M
  D-Fructose 6-phosphate + ATP => D-Fructose 2,6-bisphosphate + ADP; tissue skeletal muscle; recombinant; pH 7, 30 °C; Vmax 1.483e-07 ± 3.833e-09 mol s^-1 g^-1, concentration(D-Fructose 6-phosphate) 1.5e-06 to 0.02 M, Km(D-Fructose 6-phosphate) 0.001285 ± 8e-05 M, concentration(ATP) 0.005 M
  D-Fructose 6-phosphate + ATP => ADP + D-Fructose 2,6-bisphosphate; tissue skeletal muscle; Vmax 1.767e-07 ± 1.833e-08 mol s^-1 g^-1, concentration(ATP) 0.005 M, concentration(D-Fructose 6-phosphate) 1.5e-06 to 0.02 M, Km(D-Fructose 6-phosphate) 0.003227 ± 0.000907 M
  ATP + D-Fructose 6-phosphate => D-Fructose 2,6-bisphosphate + ADP; tissue liver; recombinant; pH 6.8, 30 °C; Km(D-Fructose 6-phosphate) 8.7e-05 ± 9.7e-06 M, Vmax 3.5e-06 ± 1.2e-07 mol s^-1 g^-1, concentration(ATP) 0.0004 M, concentration(unknown compound) 0.01 mg/ml, concentration(D-Fructose 6-phosphate) 1.5e-06 to 0.02 M
  D-Fructose 6-phosphate + ATP => ADP + D-Fructose 2,6-bisphosphate; tissue liver; Km(D-Fructose 6-phosphate) 0.00113 ± 0.000194 M, concentration(ATP) 0.01 mg/ml, concentration(D-Fructose 6-phosphate) 0.0004 M, concentration(D-Fructose 6-phosphate) 1.5e-06 to 0.02 M, Vmax 3.7e-07 ± 2.167e-08 mol s^-1 g^-1
  ATP + D-Fructose 6-phosphate => D-Fructose 2,6-bisphosphate + ADP; tissue liver; concentration(Enzyme) 0.01 mg/ml, concentration(ATP) 0.0004 M, Vmax 3.617e-07 ± 2.667e-08 mol s^-1 g^-1, Km(D-Fructose 6-phosphate) 0.003114 ± 0.000552 M, concentration(D-Fructose 6-phosphate) 1.5e-06 to 0.02 M
  ATP + D-Fructose 6-phosphate => D-Fructose 2,6-bisphosphate + ADP; tissue skeletal muscle; recombinant; pH 6.8, 30 °C; concentration(unknown compound) 0.01 mg/ml, Vmax 1.733e-07 ± 1e-08 mol s^-1 g^-1, concentration(ATP) 0.0004 M, concentration(D-Fructose 6-phosphate) 1.5e-06 to 0.02 M, Km(D-Fructose 6-phosphate) 0.001578 ± 0.000284 M
  ATP + D-Fructose 6-phosphate => D-Fructose 2,6-bisphosphate + ADP; tissue skeletal muscle; concentration(ATP) 0.0004 M, concentration(Enzyme) 0.001 mg/ml, concentration(D-Fructose 6-phosphate) 1.5e-06 to 0.02 M, Km(D-Fructose 6-phosphate) 0.002322 ± 0.000315 M, Vmax 2.933e-07 ± 1.5e-08 mol s^-1 g^-1
  D-Fructose 6-phosphate + ATP => D-Fructose 2,6-bisphosphate + ADP; tissue skeletal muscle; concentration(ATP) 0.0004 M, concentration(Enzyme) 0.01 mg/ml, Km(D-Fructose 6-phosphate) 0.000171 ± 2.7e-05 M, concentration(D-Fructose 6-phosphate) 1.5e-06 to 0.02 M, Vmax 7.283e-07 ± 2.833e-08 mol s^-1 g^-1
  D-Fructose 6-phosphate + ATP => ADP + D-Fructose 2,6-bisphosphate; tissue skeletal muscle; recombinant; pH 8.2, 30 °C; concentration(unknown compound) 0.01 mg/ml, concentration(D-Fructose 6-phosphate) 1.5e-06 to 0.02 M, Vmax 9.3e-07 ± 5e-08 mol s^-1 g^-1, concentration(ATP) 0.0004 M, Km(D-Fructose 6-phosphate) 0.0001074 ± 1.8e-05 M
  ATP + D-Fructose 6-phosphate => D-Fructose 2,6-bisphosphate + ADP; tissue skeletal muscle; Km(D-Fructose 6-phosphate) 0.0001076 ± 2.6e-05 M, Vmax 1.345e-06 ± 9.333e-08 mol s^-1 g^-1, concentration(Enzyme) 0.01 mg/ml, concentration(D-Fructose 6-phosphate) 1.5e-06 to 0.02 M, concentration(ATP) 0.0004 M
  D-Fructose 6-phosphate + ATP => D-Fructose 2,6-bisphosphate + ADP; tissue skeletal muscle; concentration(Enzyme) 0.01 mg/ml, concentration(D-Fructose 6-phosphate) 1.5e-06 to 0.02 M, concentration(ATP) 0.0004 M, Vmax 1.512e-06 ± 6.167e-08 mol s^-1 g^-1, Km(D-Fructose 6-phosphate) 1.02e-05 ± 5.6e-06 M
  D-Fructose 6-phosphate + ATP => D-Fructose 2,6-bisphosphate + ADP; tissue liver; recombinant; pH 8.2, 30 °C; concentration(D-Fructose 6-phosphate) 1.5e-06 to 0.02 M, concentration(ATP) 0.0004 M, Vmax 1.627e-06 ± 1.35e-07 mol s^-1 g^-1, concentration(unknown compound) 0.01 mg/ml, Km(D-Fructose 6-phosphate) 2.25e-05 ± 4.8e-06 M
Rattus norvegicus: 6-phosphofructo-2-kinase (EC 2.7.1.105). Source: Purification and characterization of rat skeletal muscle fructose-6-phosphate,2-kinase:fructose-2,6-bisphosphatase (PMID 2542332).
  ATP + D-Fructose 6-phosphate => D-Fructose 2,6-bisphosphate + ADP; tissue skeletal muscle; pH 7.5, 30 °C; Km(D-Fructose 6-phosphate) 5.6e-05 ± 3.7e-06 M, concentration(ATP) 0 to 0.005 M, Km(ATP) 4.8e-05 ± 4e-06 M, concentration(D-Fructose 6-phosphate) 0 to 0.005 M, Vmax 1.1e-06 ± 7e-08 katal g^-1
Rattus norvegicus: 6-phosphofructo-2-kinase (EC 2.7.1.105). Source: Regulation of fructose 2,6-bisphosphate concentration in white adipose tissue (PMID 2983673).
  ATP + D-Fructose 6-phosphate => ADP + D-Fructose 2,6-bisphosphate; tissue adipocyte; pH 7.1, 30 °C; Km(ATP) 0.0006 M, concentration(D-Fructose 6-phosphate) 0 to 0.002 M, concentration(ATP) 0 to 0.005 M, Km(D-Fructose 6-phosphate) 3e-05 M
  ATP + D-Fructose 6-phosphate => D-Fructose 2,6-bisphosphate + ADP; tissue adipocyte; inhibited by sn-Glycerol 3-phosphate; rate law Inhibition; pH 7.1, 30 °C; concentration(sn-Glycerol 3-phosphate) 0.001 M, Km(D-Fructose 6-phosphate) 6e-05 M, concentration(ATP) 0.005 M, concentration(D-Fructose 6-phosphate) 0 to 0.002 M
Rattus norvegicus: 6-phosphofructo-2-kinase (EC 2.7.1.105). Source: Activation of rat heart phosphofructokinase-2 by insulin in vivo (PMID 6237934).
  ATP + D-Fructose 6-phosphate => D-Fructose 2,6-bisphosphate + ADP; tissue heart; rate law Michaelis-Menten; pH 7.1, 30 °C; concentration(D-Fructose 6-phosphate) 0 to 0.002 M, Km(D-Fructose 6-phosphate) 0.00011 M, concentration(ATP) 0.005 M
  ATP + D-Fructose 6-phosphate => D-Fructose 2,6-bisphosphate + ADP; tissue heart; rate law Michaelis-Menten; pH 7.1, 30 °C; concentration(ATP) 0 to 0.005 M, Km(ATP) 0.00081 M, concentration(D-Fructose 6-phosphate) 0.00011 M
Rattus norvegicus: 6-phosphofructo-2-kinase (EC 2.7.1.105). Source: Study of the roles of Arg-104 and Arg-225 in the 2-kinase domain of 6-phosphofructo-2-kinase/fructose-2,6-bisphosphatase by site-directed mutagenesis (PMID 7619077).
  ATP + D-Fructose 6-phosphate => ADP + D-Fructose 2,6-bisphosphate; tissue muscle; recombinant; pH 8.5, 30 °C; Km(D-Fructose 6-phosphate) 0.0001 ± 1e-05 M, concentration(unknown compound) 0.1 mg/ml, concentration(ATP) 0.005 M, Vmax 5.167e-07 ± 3.333e-08 katal g^-1, concentration(D-Fructose 6-phosphate) 0 to 0.001 M
  D-Fructose 6-phosphate + ATP => D-Fructose 2,6-bisphosphate + ADP; tissue muscle; inhibited by Citrate; recombinant; pH 8.5, 30 °C; concentration(unknown compound) 0.1 mg/ml, Km(ATP) 0.00024 ± 2e-05 M, concentration(ATP) 0 to 0.0024 M, IC50(Citrate) 3e-05 ± 3e-06 M, concentration(D-Fructose 6-phosphate) 0.01 M, Vmax 5e-07 ± 1.667e-08 katal g^-1, concentration(Citrate) 0 to 0.03 M
  ATP + D-Fructose 6-phosphate => D-Fructose 2,6-bisphosphate + ADP; tissue muscle; concentration(ATP) 0.005 M, concentration(Enzyme) 0.1 mg/ml, concentration(D-Fructose 6-phosphate) 0 to 0.057 M, Km(D-Fructose 6-phosphate) 0.0057 ± 0.0006 M, Vmax 1.517e-06 ± 1.5e-07 katal g^-1
  D-Fructose 6-phosphate + ATP => D-Fructose 2,6-bisphosphate + ADP; tissue muscle; inhibited by Citrate; concentration(Enzyme) 0.1 mg/ml, concentration(Citrate) 0 to 0.03 M, concentration(D-Fructose 6-phosphate) 0.01 M, Vmax 7.5e-07 ± 1.667e-08 katal g^-1, Km(ATP) 0.00021 ± 2e-05 M, IC50(Citrate) 0.025 M, concentration(ATP) 0 to 0.0021 M
Rattus norvegicus: 6-phosphofructo-2-kinase (EC 2.7.1.105), Pfkfb1 (P07953). Source: Molecular cloning of the DNA and expression and characterization of rat testes fructose-6-phosphate,2-kinase:fructose-2,6-bisphosphatase (PMID 1651918).
  ATP + D-Fructose 6-phosphate => ADP + D-Fructose 2,6-bisphosphate; tissue testis; recombinant; pH 7.5, 30 °C; Km(ATP) 0.00027 ± 4.3e-05 M, concentration(ATP) 0.005 M, Vmax 1.5e-06 ± 8.333e-08 katal g^-1, Km(D-Fructose 6-phosphate) 8.5e-05 ± 5e-06 M, concentration(D-Fructose 6-phosphate) 0.001 M
Rattus norvegicus: 6-phosphofructo-2-kinase (EC 2.7.1.105), Pfkfb1 (P07953). Source: Phosphate dependency of phosphofructokinase 2 (PMID 2983989).
  D-Fructose 6-phosphate + ATP => D-Fructose 2,6-bisphosphate + ADP; tissue liver; cofactor Phosphate; pH 6.5, 30 °C; concentration(Phosphate) 3e-07 to 0.004 M, concentration(D-Fructose 6-phosphate) 0.001 M, concentration(unknown compound) 0.03 mg/ml, concentration(ATP) 0.00025 M, Activation constant(Phosphate) 0.00011 M
  ATP + D-Fructose 6-phosphate => D-Fructose 2,6-bisphosphate + ADP; tissue liver; cofactor Phosphate; pH 7.1, 30 °C; Activation constant(Phosphate) 7e-05 M, concentration(unknown compound) 0.03 mg/ml, concentration(Phosphate) 3e-07 to 0.004 M, concentration(ATP) 0.00025 M, concentration(D-Fructose 6-phosphate) 0.001 M
  ATP + D-Fructose 6-phosphate => ADP + D-Fructose 2,6-bisphosphate; tissue liver; cofactor Phosphate; pH 8, 30 °C; concentration(D-Fructose 6-phosphate) 0.001 M, Activation constant(Phosphate) 5e-05 M, concentration(Phosphate) 3e-07 to 0.004 M, concentration(unknown compound) 0.03 mg/ml, concentration(ATP) 0.00025 M
  ATP + D-Fructose 6-phosphate => ADP + D-Fructose 2,6-bisphosphate; tissue liver; cofactor Phosphate; pH 6.5, 30 °C; concentration(D-Fructose 6-phosphate) 0.001 M, concentration(ATP) 0.00025 M, concentration(Phosphate) 3e-07 to 0.004 M, concentration(unknown compound) 0.03 mg/ml, Activation constant(Phosphate) 0.00016 M
  D-Fructose 6-phosphate + ATP => ADP + D-Fructose 2,6-bisphosphate; tissue liver; cofactor Phosphate; pH 7.1, 30 °C; concentration(D-Fructose 6-phosphate) 0.001 M, concentration(unknown compound) 0.03 mg/ml, Activation constant(Phosphate) 6e-05 M, concentration(ATP) 0.00025 M, concentration(Phosphate) 3e-07 to 0.004 M
  ATP + D-Fructose 6-phosphate => D-Fructose 2,6-bisphosphate + ADP; tissue liver; cofactor Phosphate; pH 8, 30 °C; concentration(unknown compound) 0.03 mg/ml, concentration(D-Fructose 6-phosphate) 0.001 M, concentration(Phosphate) 3e-07 to 0.004 M, concentration(ATP) 0.00025 M, Activation constant(Phosphate) 5.5e-05 M
  D-Fructose 6-phosphate + ATP => ADP + D-Fructose 2,6-bisphosphate; tissue liver; cofactor Phosphate; rate law Michaelis-Menten; pH 7.1, 30 °C; concentration(Phosphate) 2e-05 M, Vmax 8.333e-08 mol s^-1 g^-1, concentration(unknown compound) 0.03 mg/ml, Km(D-Fructose 6-phosphate) 0.0005 M, concentration(ATP) 0.001 M, concentration(D-Fructose 6-phosphate) 0 to 0.002 M
  D-Fructose 6-phosphate + ATP => ADP + D-Fructose 2,6-bisphosphate; tissue liver; cofactor Phosphate; rate law Michaelis-Menten; pH 7.1, 30 °C; concentration(unknown compound) 0.03 mg/ml, Km(D-Fructose 6-phosphate) 0.00022 M, Vmax 1.117e-07 mol s^-1 g^-1, concentration(ATP) 0.001 M, concentration(D-Fructose 6-phosphate) 0 to 0.002 M, concentration(Phosphate) 5e-05 M
  D-Fructose 6-phosphate + ATP => D-Fructose 2,6-bisphosphate + ADP; tissue liver; cofactor Phosphate; rate law Michaelis-Menten; pH 7.1, 30 °C; concentration(Phosphate) 0.001 M, concentration(ATP) 0.001 M, concentration(unknown compound) 0.03 mg/ml, concentration(D-Fructose 6-phosphate) 0 to 0.002 M, Km(D-Fructose 6-phosphate) 5e-05 M, Vmax 1.5e-07 mol s^-1 g^-1
  ATP + D-Fructose 6-phosphate => D-Fructose 2,6-bisphosphate + ADP; tissue liver; inhibited by Citrate; cofactor Phosphate; concentration(Phosphate) 0.005 M, concentration(Enzyme) 0.3 mg/ml, concentration(D-Fructose 6-phosphate) 0 to 0.002 M, IC50(Citrate) 0.0002 M, concentration(Citrate) 0 to 0.005 M, concentration(ATP) 0.001 M
  D-Fructose 6-phosphate + ATP => ADP + D-Fructose 2,6-bisphosphate; tissue liver; inhibited by Phosphoenolpyruvate; cofactor Phosphate; concentration(Phosphoenolpyruvate) 0.0001 to 0.005 M, IC50(Phosphoenolpyruvate) 0.0002 M, concentration(Enzyme) 0.3 mg/ml, concentration(Phosphate) 0.0001 to 0.005 M
Rattus norvegicus: 6-phosphofructo-2-kinase (EC 2.7.1.105), Pfkfb1 (P07953). Source: The sugar phosphate specificity of rat hepatic 6-phosphofructo-2-kinase/fructose-2,6-bisphosphatase (PMID 2987258).
  ATP + D-Fructose 6-phosphate => D-Fructose 2,6-bisphosphate + ADP; tissue liver; inhibited by 2,5-Anhydro-D-mannitol 6-phosphate, D-Ribulose 5-phosphate, D-Ribose 5-phosphate, D-Arabinose 5-phosphate; pH 7.5; concentration(unknown compound) 0.06 mg/ml, Ki(D-Arabinose 5-phosphate) 0.01 M, concentration(2,5-Anhydro-D-mannitol 6-phosphate) 9e-05 to 0.0009 M, Vmax 1e-06 mol s^-1 g^-1, Ki(D-Ribose 5-phosphate) 0.0087 M, concentration(ATP) 0.0005 M, kcat/Km(D-Fructose 6-phosphate) 2.85 M^-1 s^-1, Ki(D-Ribulose 5-phosphate) 0.0025 M, Km(D-Fructose 6-phosphate) 0.001 M, Km(D-Fructose 6-phosphate) 3.5e-05 M, Ki(2,5-Anhydro-D-mannitol 6-phosphate) 9.6e-05 M, concentration(D-Fructose 6-phosphate) 0 to 0.002 M
Rattus norvegicus: 6-phosphofructo-2-kinase (EC 2.7.1.105), Pfkfb1 (P07953). Source: Regulation of fructose-6-phosphate 2-kinase by phosphorylation and dephosphorylation: possible mechanism for coordinated control of glycolysis and glycogenolysis (PMID 6281764).
  D-Fructose 6-phosphate + ATP => ADP + D-Fructose 2,6-bisphosphate; tissue liver; pH 7.4, 30 °C; Vmax 1e-06 katal l^-1, concentration(D-Fructose 6-phosphate) 0 to 0.003 M, concentration(ATP) 0 to 0.005 M, Km(D-Fructose 6-phosphate) 2e-05 M, Km(ATP) 0.0012 M
Rattus norvegicus: 6-phosphofructo-2-kinase (EC 2.7.1.105), Pfkfb1 (P07953). Source: Differences in kinetic properties of phospho and dephospho forms of fructose-6-phosphate, 2-kinase and fructose 2,6-bisphosphatase (PMID 6323408).
  ATP + D-Fructose 6-phosphate => ADP + D-Fructose 2,6-bisphosphate; tissue liver; pH 7.5, 30 °C; Km(ATP) 0.00025 M, concentration(ATP) 0 to 0.004 M, concentration(D-Fructose 6-phosphate) 4e-05 M
  ATP + D-Fructose 6-phosphate => ADP + D-Fructose 2,6-bisphosphate; tissue liver; pH 7.5, 30 °C; Km(D-Fructose 6-phosphate) 0.00053 M, concentration(D-Fructose 6-phosphate) 4e-05 M, concentration(ATP) 0 to 0.004 M
  D-Fructose 6-phosphate + ATP => ADP + D-Fructose 2,6-bisphosphate; tissue liver; pH 7.5, 30 °C; concentration(D-Fructose 6-phosphate) 0.005 M, concentration(ATP) 0 to 0.004 M, Km(ATP) 0.00031 M
  ATP + D-Fructose 6-phosphate => ADP + D-Fructose 2,6-bisphosphate; tissue liver; pH 7.5, 30 °C; Km(D-Fructose 6-phosphate) 0.00076 M, concentration(ATP) 0 to 0.004 M, concentration(D-Fructose 6-phosphate) 0.005 M
Rattus norvegicus: 6-phosphofructo-2-kinase (EC 2.7.1.105), Pfkfb1 (P07953). Source: Study of the roles of Arg-104 and Arg-225 in the 2-kinase domain of 6-phosphofructo-2-kinase/fructose-2,6-bisphosphatase by site-directed mutagenesis (PMID 7619077).
  ATP + D-Fructose 6-phosphate => ADP + D-Fructose 2,6-bisphosphate; tissue liver; recombinant; pH 7, 30 °C; Vmax 6.5e-07 ± 5e-08 katal g^-1, Km(D-Fructose 6-phosphate) 3.5e-05 ± 8e-06 M, concentration(D-Fructose 6-phosphate) 0 to 0.01 M, concentration(ATP) 0.005 M, concentration(unknown compound) 0.1 mg/ml
  ATP + D-Fructose 6-phosphate => D-Fructose 2,6-bisphosphate + ADP; tissue liver; recombinant; pH 6, 30 °C; Vmax 6.667e-07 ± 1e-07 katal g^-1, concentration(D-Fructose 6-phosphate) 0 to 0.01 M, concentration(ATP) 0.005 M, Km(D-Fructose 6-phosphate) 7e-08 ± 1e-08 M, concentration(unknown compound) 0.1 mg/ml
  ATP + D-Fructose 6-phosphate => ADP + D-Fructose 2,6-bisphosphate; tissue liver; recombinant; pH 7, 30 °C; Km(ATP) 2.4e-07 ± 2e-08 M, concentration(unknown compound) 0.1 mg/ml, Vmax 6.833e-07 ± 1.667e-08 katal g^-1, concentration(ATP) 0 to 0.01 M, concentration(D-Fructose 6-phosphate) 0.01 M
  D-Fructose 6-phosphate + ATP => D-Fructose 2,6-bisphosphate + ADP; tissue liver; recombinant; pH 6, 30 °C; Km(ATP) 5.2e-07 ± 8e-08 M, concentration(unknown compound) 0.1 mg/ml, concentration(D-Fructose 6-phosphate) 0.01 M, concentration(ATP) 0 to 0.01 M, Vmax 7.667e-07 ± 1.167e-07 katal g^-1
  ATP + D-Fructose 6-phosphate => D-Fructose 2,6-bisphosphate + ADP; tissue liver; Km(D-Fructose 6-phosphate) 5.7e-05 ± 8e-06 M, Vmax 6.333e-07 ± 3.333e-08 katal g^-1, concentration(D-Fructose 6-phosphate) 0 to 0.01 M, concentration(ATP) 0.005 M, concentration(Enzyme) 0.1 mg/ml
  ATP + D-Fructose 6-phosphate => ADP + D-Fructose 2,6-bisphosphate; tissue liver; concentration(Enzyme) 0.1 mg/ml, Km(D-Fructose 6-phosphate) 5.5e-07 ± 5e-08 M, concentration(ATP) 0.005 M, Vmax 6e-07 ± 5e-08 katal g^-1, concentration(D-Fructose 6-phosphate) 0 to 0.01 M
  ATP + D-Fructose 6-phosphate => D-Fructose 2,6-bisphosphate + ADP; tissue liver; concentration(ATP) 0 to 0.01 M, Km(D-Fructose 6-phosphate) 4e-07 ± 5e-08 M, Vmax 9.667e-07 ± 8.333e-08 katal g^-1, concentration(D-Fructose 6-phosphate) 0.01 M, concentration(Enzyme) 0.1 mg/ml
  D-Fructose 6-phosphate + ATP => D-Fructose 2,6-bisphosphate + ADP; tissue liver; concentration(ATP) 0 to 0.01 M, Km(D-Fructose 6-phosphate) 5.3e-07 ± 8e-08 M, concentration(Enzyme) 0.1 mg/ml, concentration(D-Fructose 6-phosphate) 0.01 M, Vmax 6e-07 ± 8.333e-08 katal g^-1